DOK6: pathway-derived functional interactions
Reactome functional interaction network. Organism: Homo sapiens.

DOK6 is acted on by [activation] SRC.
DOK6 is functionally linked, without direction, to [same complex, shared input] ARTN, GDNF, GFRA1, GFRA2, GFRA3, GFRA4, NRTN, PSPN, RET.